Pathway: protein lipoylation via endogenous pathway
Organism: Leptospira borgpetersenii serovar Hardjo-bovis (strain L550)

Class: Protein modification

Sub-pathway: protein N(6)-(lipoyl)lysine from octanoyl-[acyl-carrier-protein]
Step 1 of 2: Octanoyltransferase, gene lipB (LBL_1287), UniProt Q052G1, EC 2.3.1.181
  octanoyl-[ACP] + L-lysyl-[protein] = N(6)-octanoyl-L-lysyl-[protein] + holo-[ACP] + H(+) [RHEA:17665]
  Location: Cytoplasm
  Evidence for the pathway: by sequence model
Step 2 of 2: Lipoyl synthase, gene lipA (LBL_1547), UniProt Q051I5, EC 2.8.1.8
  [[Fe-S] cluster scaffold protein carrying a second [4Fe-4S](2+) cluster] + N(6)-octanoyl-L-lysyl-[protein] + 2 oxidized [2Fe-2S]-[ferredoxin] + 2 S-adenosyl-L-methionine + 4 H(+) = [[Fe-S] cluster scaffold protein] + N(6)-[(R)-dihydrolipoyl]-L-lysyl-[protein] + 4 Fe(3+) + 2 hydrogen sulfide + 2 5'-deoxyadenosine + 2 L-methionine + 2 reduced [2Fe-2S]-[ferredoxin] [RHEA:16585]
  Cofactors: [4Fe-4S] cluster
  Location: Cytoplasm
  Evidence for the pathway: by sequence model
